Relations of Homo sapiens CT45A6 in Comparative Toxicogenomics Database, through Pathway Commons

CT45A6 is affected by benzo[a]pyrene [PMID 27901495]; cadmium atom [PMID 24376830]; valproic acid [PMID 29154799].